Reaction: 1-(5Z,8Z,11Z,14Z,17Z)-Eicosapentaenoyl-sn-glycerol-3-phosphate + tetradecanoyl-CoA = 1-5,8,11,14,17-eicosapentaenoyl-2-tetradecanoyl-sn-glycerol-3-phosphate + CoA
Not balanced or not checked.

The same reaction in each source database:
- BiGG: Coenzyme A + 1-5,8,11,14,17-eicosapentaenoyl-2-tetradecanoyl-sn-glycerol-3-phosphate = Tetradecanoyl-CoA (n-C14:0CoA) + 1-(5Z,8Z,11Z,14Z,17Z)-Eicosapentaenoyl-sn-glycerol-3-phosphate

Names: 1-5,8,11,14,17-Icosapentaenoyl-sn-glycerol-3-phosphate O-acyltransferase (C14:0) (CoA Substrate)

Source identifiers: BiGG AGPATCOA_EPA_MYRS_c
MetaNetX MNXR154467
